MNXR201786: reaction in the MetaNetX namespace

Reaction: 3 diphosphate (MNXM11) + 3',3',3'-c-tri-AMP (MNXM1377787) = 3 ATP (MNXM3)
Mass and charge balanced.
Compounds:
- diphosphate (MNXM11; chebi:33019), HO7P2, charge -3, SMILES [H]OP(=O)([O-])OP(=O)([O-])[O-]
- 3',3',3'-c-tri-AMP (MNXM1377787; chebi:192523), C30H33N15O18P3, charge -3, SMILES NC1=NC=NC2=C1N=CN2[C@@H]1O[C@@H]2COP(=O)([O-])O[C@H]3[C@@H](O)[C@H](N4C=NC5=C4N=CN=C5N)O[C@@H]3COP(=O)([O-])O[C@H]3[C@@H](O)[C@H](N4C=NC5=C4N=CN=C5N)O[C@@H]3COP(=O)([O-])O[C@H]2[C@H]1O
- ATP (MNXM3; chebi:30616), C10H12N5O13P3, charge -4, SMILES NC1=NC=NC2=C1N=CN2[C@@H]1O[C@H](COP(=O)([O-])OP(=O)([O-])OP(=O)([O-])[O-])[C@@H](O)[C@H]1O

The same reaction in each source database:
- Rhea 72755: 3 ATP = 3',3',3'-c-tri-AMP + 3 diphosphate
